# tyramine N-feruloyltransferase
KEGG ortholog K22246
Symbol: THT
EC: 2.3.1.110

Functional classification
* KEGG Orthology (KO) > Not Included in Pathway or Brite > Unclassified: metabolism > Enzymes with EC numbers
* Enzymes > 2. Transferases > 2.3  Acyltransferases > 2.3.1  Transferring groups other than aminoacyl groups > 2.3.1.110  tyramine N-feruloyltransferase

Cross-references
* GO: 0050366

References
* Farmer MJ et al. Identification and characterization of cDNA clones encoding hydroxycinnamoyl-CoA:tyramine N-hydroxycinnamoyltransferase from tobacco. Eur J Biochem 263:686-94 (1999) doi:10.1046/j.1432-1327.1999.00538.x
